Causal activity model. Organism: Homo sapiens.

1. neuropeptide hormone activity, enabled by UCN3 [direct assay: PMID 11329063]
   input: CRHR2 [PMID 11329063]
   occurs in: extracellular region [PMID 11329063]
   part of: energy homeostasis (part of general adaptation syndrome) [GO_REF:0000024]
   directly positively regulates (+) step 2 (CRHR2 G protein-coupled peptide receptor activity) [direct assay: PMID 32004469]
2. G protein-coupled peptide receptor activity, enabled by CRHR2 [direct assay: PMID 11329063]
   input: GNAS [PMID 32004470]
   occurs in: plasma membrane [PMID 22689579]
   part of: adenylate cyclase-activating G protein-coupled receptor signaling pathway (part of energy homeostasis (part of general adaptation syndrome)) [PMID 11329063]
   directly positively regulates (+) step 3 (GNAS G protein activity) [direct assay: PMID 37963465]
3. G protein activity, enabled by GNAS [direct assay: PMID 17110384]
   occurs in: cytoplasmic side of plasma membrane [PMID 12135370]
   part of: adenylate cyclase-activating G protein-coupled receptor signaling pathway [PMID 32698187]
   directly positively regulates (+) step 4 (ADCY6 adenylate cyclase activity) [direct assay: PMID 17110384]
4. adenylate cyclase activity, enabled by ADCY6 [direct assay: PMID 17916776, PMID 23842570]
   output: 3',5'-cyclic AMP [PMID 17916776, PMID 23842570]
   part of: adenylate cyclase-activating G protein-coupled receptor signaling pathway [PMID 17110384]

Gene products: ADCY6, CRHR2, GNAS, UCN3

Model: Whole body adaptation to stress following activation of CRHR2 by UCN3, leading to signaling via G-alpha-s ("stimulatory", activating adenylate cyclase) (Human).